Reaction: 2-methoxy-5-methyl-6-all-trans-hexaprenyl-1,4-benzoquinone + O2 + NADPH = 3-demethylubiquinone-6 + NADP(+) + H2O
Mass and charge balanced.
Compounds:
- 2-methoxy-5-methyl-6-all-trans-hexaprenyl-1,4-benzoquinone (MNXM1370509; chebi:28711), C38H56O3, charge 0, SMILES COC1=CC(=O)C(C)=C(C/C=C(\C)CC/C=C(\C)CC/C=C(\C)CC/C=C(\C)CC/C=C(\C)CCC=C(C)C)C1=O
- O2 (MNXM735438; chebi:15379), O2, charge 0, SMILES O=O
- NADPH (MNXM738702; chebi:57783), C21H26N7O17P3, charge -4, SMILES NC(=O)C1=CN([C@@H]2O[C@H](COP(=O)([O-])OP(=O)([O-])OC[C@H]3O[C@@H](N4C=NC5=C4N=CN=C5N)[C@H](OP(=O)([O-])[O-])[C@@H]3O)[C@@H](O)[C@H]2O)C=CC1
- 3-demethylubiquinone-6 (MNXM1371923; chebi:231821), C38H55O4, charge -1, SMILES COC1=C([O-])C(=O)C(C)=C(C/C=C(\C)CC/C=C(\C)CC/C=C(\C)CC/C=C(\C)CC/C=C(\C)CCC=C(C)C)C1=O
- NADP(+) (MNXM5; chebi:58349), C21H25N7O17P3, charge -3, SMILES NC(=O)C1=CC=C[N+]([C@@H]2O[C@H](COP(=O)([O-])OP(=O)([O-])OC[C@H]3O[C@@H](N4C=NC5=C4N=CN=C5N)[C@H](OP(=O)([O-])[O-])[C@@H]3O)[C@@H](O)[C@H]2O)=C1
- H2O (WATER; mnx:WATER), H2O, charge 0, SMILES [H]O[H]

The same reaction in each source database:
- ModelSEED: NADPH + O2 + 2-Hexaprenyl-3-methyl-6-methoxy-1,4-benzoquinone = H2O + NADP + 2-Hexaprenyl-3-methyl-5-hydroxy-6-methoxy-1,4-benzoquinone

Names: R04984
EC numbers: 1.14.13.-
Source identifiers: ModelSEED rxn03392
MetaNetX MNXR149099
